BIK: innate immunity interactions
Curated in InnateDB. Organism: Homo sapiens.

- APP interacts with BIK (physical association). protein array, PMID 21832049
- BCL2A1 interacts with BIK (physical association). two hybrid, PMID 25416956
- BCL2L2 interacts with BIK (physical association). affinity chromatography technology, PMID 10381646; two hybrid, PMID 25416956
- Complex of 3 interactors (physical association). anti tag coimmunoprecipitation, melanoma cell line, PMID 22705850
- FATE1 interacts with BIK (physical association). two hybrid, PMID 21516116; two hybrid, PMID 25416956